MNXR146036: ATP:1-phosphatidyl-1D-myo-inositol-5-phosphate 4-phosphotransferase

Reaction: H(+) + ADP + Phosphatidylinositol-4,5-bisphosphate = ATP + 1-Phosphatidyl-1D-myo-inositol 5-phosphate
Mass and charge balanced.
Compounds:
- H(+) (MNXM1; mnx:PROTON), H, charge 1, SMILES [H+]
- ADP (MNXM40333; chebi:456216), C10H12N5O10P2, charge -3, SMILES NC1=NC=NC2=C1N=CN2[C@@H]1O[C@H](COP(=O)([O-])OP(=O)([O-])[O-])[C@@H](O)[C@H]1O
- Phosphatidylinositol-4,5-bisphosphate (MNXM732420; seedM:cpd12582), C11H14O19P3*2, charge -5, SMILES [*]C(=O)OC[C@H](COP(=O)([O-])O[C@@H]1[C@H](O)[C@H](O)[C@@H](OP(=O)([O-])[O-])[C@H](OP(=O)([O-])[O-])[C@H]1O)OC([*])=O
- ATP (MNXM3; chebi:30616), C10H12N5O13P3, charge -4, SMILES NC1=NC=NC2=C1N=CN2[C@@H]1O[C@H](COP(=O)([O-])OP(=O)([O-])OP(=O)([O-])[O-])[C@@H](O)[C@H]1O
- 1-Phosphatidyl-1D-myo-inositol 5-phosphate (MNXM726046; seedM:cpd13385), C11H15O16P2*2, charge -3, SMILES [*]C(=O)OC[C@H](COP(=O)([O-])O[C@H]1[C@H](O)[C@@H](OP(=O)([O-])[O-])[C@H](O)[C@@H](O)[C@H]1O)OC([*])=O
EC numbers: 2.7.1.149 (1-phosphatidylinositol-5-phosphate 4-kinase)

The same reaction in each source database:
- ModelSEED rxn06977 (ATP:1-phosphatidyl-1D-myo-inositol-5-phosphate 4-phosphotransferase; R05803): ATP + 1-Phosphatidyl-1D-myo-inositol 5-phosphate = ADP + H+ + Phosphatidylinositol-4,5-bisphosphate
